Target: PAC1 receptor
Class: G protein-coupled receptor
Family: VIP and PACAP receptors
Genes: human ADCYAP1R1; mouse Adcyap1r1; rat Adcyap1r1

Ligands:
1. Endogenous: PACAP-27 [ADCYAP1|Adcyap1|Adcyap1|ADCYAP1] (agonist; pEC50 9.1; human; PMID 10583729)
2. Endogenous: PACAP-27 [ADCYAP1|Adcyap1|Adcyap1|ADCYAP1] (agonist; pKi 6.9; human; PMID 10583729)
3. Endogenous: PACAP-27 [ADCYAP1|Adcyap1|Adcyap1|ADCYAP1] (agonist; pEC50 9.0; human; PMID 10583729)
4. Endogenous: PACAP-27 [ADCYAP1|Adcyap1|Adcyap1|ADCYAP1] (agonist; pEC50 7.4; human; PMID 10583729)
5. Endogenous: PACAP-27 [ADCYAP1|Adcyap1|Adcyap1|ADCYAP1] (agonist; pIC50 7.6; human; PMID 11931347)
6. Endogenous: PACAP-27 [ADCYAP1|Adcyap1|Adcyap1|ADCYAP1] (agonist; pEC50 8.7; human; PMID 11931347)
7. Endogenous: PACAP-27 [ADCYAP1|Adcyap1|Adcyap1|ADCYAP1] (agonist; pKi 8.5; human; PMID 10583729)
8. Endogenous: PACAP-27 [ADCYAP1|Adcyap1|Adcyap1|ADCYAP1] (agonist; pEC50 10.6; human; PMID 16930633)
9. Endogenous: PACAP-27 [ADCYAP1|Adcyap1|Adcyap1|ADCYAP1] (agonist; pEC50 8.5; human; PMID 16930633)
10. Endogenous: PACAP-27 [ADCYAP1|Adcyap1|Adcyap1|ADCYAP1] (agonist; pKi 8.5; rat; PMID 7774670)
11. Endogenous: PACAP-27 [ADCYAP1|Adcyap1|Adcyap1|ADCYAP1] (agonist; pKi 8.8; rat; PMID 7774670)
12. Endogenous: PACAP-27 [ADCYAP1|Adcyap1|Adcyap1|ADCYAP1] (agonist; pEC50 10.0; rat; PMID 7774670)
13. Endogenous: PACAP-27 [ADCYAP1|Adcyap1|Adcyap1|ADCYAP1] (agonist; pEC50 10.1; rat; PMID 7774670)
14. Endogenous: PACAP-38 [ADCYAP1|Adcyap1|Adcyap1] (agonist; pKi 6.9; human; PMID 10583729)
15. Endogenous: PACAP-38 [ADCYAP1|Adcyap1|Adcyap1] (agonist; pEC50 7.5; human; PMID 10583729)
16. Endogenous: PACAP-38 [ADCYAP1|Adcyap1|Adcyap1] (agonist; pEC50 9.5; rat; PMID 8995389)
17. Endogenous: PACAP-38 [ADCYAP1|Adcyap1|Adcyap1] (agonist; pKi 9.0; human; PMID 10583729)
18. Endogenous: PACAP-38 [ADCYAP1|Adcyap1|Adcyap1] (agonist; pEC50 10.3; human; PMID 16930633)
19. Endogenous: PACAP-38 [ADCYAP1|Adcyap1|Adcyap1] (agonist; pEC50 8.3; human; PMID 16930633)
20. Endogenous: PACAP-38 [ADCYAP1|Adcyap1|Adcyap1] (agonist; pKi 8.4; rat; PMID 7774670)
21. Endogenous: PACAP-38 [ADCYAP1|Adcyap1|Adcyap1] (agonist; pKi 8.8; rat; PMID 7774670)
22. Endogenous: PACAP-38 [ADCYAP1|Adcyap1|Adcyap1] (agonist; pKi 8.8; human; PMID 10583729)
23. Endogenous: PACAP-38 [ADCYAP1|Adcyap1|Adcyap1] (agonist; pEC50 9.2; human; PMID 10583729)
24. Endogenous: PACAP-38 [ADCYAP1|Adcyap1|Adcyap1] (agonist; pEC50 10.0; rat; PMID 7774670)
25. Endogenous: VIP [VIP|Vip|Vip] (agonist; pEC50 7.1; rat; PMID 7774670)
26. Endogenous: VIP [VIP|Vip|Vip] (agonist; pIC50 6.0; human; PMID 11931347)
27. Endogenous: VIP [VIP|Vip|Vip] (agonist; pKi 5.5; rat; PMID 7774670)
28. Endogenous: VIP [VIP|Vip|Vip] (agonist; pKi 6.3; human; PMID 10583729)
29. Endogenous: VIP [VIP|Vip|Vip] (agonist; pKi 5.8; rat; PMID 7774670)
30. Endogenous: VIP [VIP|Vip|Vip] (agonist; pEC50 6.4; human; PMID 16930633)
31. Endogenous: VIP [VIP|Vip|Vip] (agonist; pKi 8.4; human; PMID 10583729)
32. Endogenous: VIP [VIP|Vip|Vip] (agonist; pEC50 7.8; human; PMID 16930633)
33. Endogenous: VIP [VIP|Vip|Vip] (agonist; pEC50 8.7; human; PMID 10583729)
34. Endogenous: VIP [VIP|Vip|Vip] (agonist; pEC50 6.0; human; PMID 11931347)
35. Endogenous: VIP [VIP|Vip|Vip] (agonist; pIC50 5.7; rat; PMID 9437714)
36. Endogenous: VIP [VIP|Vip|Vip] (agonist; pKi 6.0; human; PMID 10583729)
37. Endogenous: VIP [VIP|Vip|Vip] (agonist; pEC50 6.4; human; PMID 10583729)
38. Endogenous: VIP [VIP|Vip|Vip] (agonist; pEC50 6.7; human; PMID 10583729)
39. BAY 55-9837 (agonist; pIC50 5.0; human; PMID 11978642)
40. PG 99-465 (agonist; pEC50 7.1; human; PMID 16930633)
41. Ro 25-1553 (agonist; pEC50 6.0; human; PMID 11931347)
42. Ro 25-1553 (agonist; pIC50 6.0; human; PMID 11931347)
43. Ro 25-1553 (agonist; pIC50 5.0; rat; PMID 9145428)
44. [125I]PACAP-27 (agonist; pKd 9.1; human; PMID 11193823)
45. [125I]VIP (human, mouse, rat) (agonist, full agonist; human)
46. [125I][Ac-His1]PACAP-27 (agonist; pKd 9.3; human; PMID 1321043)
47. [Ac-His1]PACAP-27 (agonist; pKi 8.0; rat; PMID 7774670)
48. [Ac-His1]PACAP-27 (agonist; pKi 8.3; rat; PMID 7774670)
49. [Ala11,22,28]VIP (agonist; pEC50 5.8; human; PMID 16930633)
50. [Ala11,22,28]VIP (agonist; pEC50 5.0; human; PMID 16930633)
51. [Arg16]chicken secretin (agonist; pIC50 4.7; rat; PMID 9437714)
52. [Arg16]chicken secretin (agonist, full agonist; human)
53. [Lys15,Arg16,Leu27]VIP-(1-7)/GRF-(8-27)-NH2 (agonist; pEC50 6.0; human; PMID 11931347)
54. [Lys15,Arg16,Leu27]VIP-(1-7)/GRF-(8-27)-NH2 (agonist; pIC50 6.0; human; PMID 11931347)
55. [Lys15,Arg16,Leu27]VIP-(1-7)/GRF-(8-27)-NH2 (agonist, full agonist; human)
56. maxadilan (agonist, selective; pEC50 10.3; human; PMID 16930633)
57. maxadilan (agonist, selective; pEC50 6.2; human; PMID 16930633)
58. secretin [SCT] (agonist; pIC50 4.5; rat; PMID 9437714)
59. M65 (antagonist; pIC50 6.8; human; PMID 16930633)
60. M65 (antagonist; pIC50 6.6; human; PMID 16930633)
61. MK-0893 (antagonist; pIC50 5.0; human; PMID 22708876)
62. N-stearyl-[Nle17] neurotensin-(6-11)/VIP-(7-28) (antagonist; pIC50 7.2; human; PMID 11931347)
63. PACAP-(6-38) (antagonist; pKi 7.5; rat; PMID 7774670)
64. PACAP-(6-38) (antagonist; pKi 8.0; rat; PMID 7774670)
65. PACAP-(6-38) (antagonist; pKi 8.1; rat; PMID 7774670)
66. PG 97-269 (antagonist, selective; human; PMID 9437714)
67. PG 97-269 (antagonist; pIC50 4.5; rat; PMID 9437716)

Rank order of potency: PACAP-27, PACAP-38 >> VIP (Human)
Rank order of potency: PACAP-27, PACAP-38 >> VIP (Mouse)
Rank order of potency: PACAP-27, PACAP-38 >> VIP (Rat)
Rank order of potency: PACAP-27, PACAP-38 >> VIP (Sheep)